Pathway figure: Example of a metabolic pathway involving a validated orphan
Paper: A survey of orphan enzyme activities. Yannick Pouliot, et al. BMC Bioinformatics. 2007;8:244-244. PMC1940265, F1
Automatic matches of the figure's words to Homo sapiens gene names (unchecked): RPS6KA3, MFAP1
